sigC regulon
Corynebacterium glutamicum ATCC 13032, CoryneRegNet 7

Regulator gene: cg0309

Activated targets (10):
Operon starting at cg1301
  - cydC (cg1298): experimental, PMID 26789738
  - cydD (cg1299): experimental, PMID 26789738
  - cydB (cg1300): experimental, PMID 26789738
  - cydA (cg1301): experimental, PMID 26789738
Operon starting at cg1766
  - ctaA (cg1769): experimental, PMID 26789738
- ctaB (cg1773): experimental, PMID 26789738
Operon starting at cg2406
  - qcrB (cg2403): experimental, PMID 26789738
  - ctaE (cg2406): experimental, PMID 26789738
  - qcrA1 (cg2404): experimental, PMID 26789738
  - qcrC (cg2405): experimental, PMID 26789738
